Microalgae Xanthophylls: From Biosynthesis Pathway and Production Techniques to Encapsulation Development
Microalgae Xanthophylls: From Biosynthesis Pathway and Production Techniques to Encapsulation Development. Slim Smaoui, et al. Foods. 2021 Nov;10(11):2835. PMC8623138, F1

General pattern of xanthophylls synthesis in microalgae. The implicated enzymes in each step of biochemical conversion are listed in red. Their corresponding genes are noted in parentheses. The microalgae Porphyridium sp. (orange border), Tetraselmis sp. (green border), Pleurochrysis (brown border) and Haemotococcus sp. (pink border) are presented as principal producers of β-carotene, lutein, fucoxanthin and ASX, respectively.

Text mining of the figure suggests these Homo sapiens genes: CS, KLHL27, C5
